Relations of Homo sapiens KRT18P34 in Comparative Toxicogenomics Database, through Pathway Commons

KRT18P34 is affected by aristolochic acid A [PMID 33212167]; benzo[a]pyrene [PMID 26238291].